L-leucine biosynthesis in Nostoc sp. (strain PCC 7120 / SAG 25.82 / UTEX 2576)

Class: Amino-acid biosynthesis

Sub-pathway: L-leucine from 3-methyl-2-oxobutanoate
Step 1 of 4: 2-isopropylmalate synthase, gene leuA (alr4840), UniProt P48575, EC 2.3.3.13
  3-methyl-2-oxobutanoate + acetyl-CoA + H2O = (2S)-2-isopropylmalate + CoA + H(+) [RHEA:21524]
  Cofactors: Mn(2+)
  Location: Cytoplasm
  Evidence for the pathway: by sequence model
Step 2 of 4: 3-isopropylmalate dehydratase large subunit, gene leuC (all1417), UniProt Q8YX02, EC 4.2.1.33
  (2R,3S)-3-isopropylmalate = (2S)-2-isopropylmalate [RHEA:32287]
  Cofactors: [4Fe-4S] cluster
  Function: Catalyzes the isomerization between 2-isopropylmalate and 3-isopropylmalate, via the formation of 2-isopropylmaleate.
  Evidence for the pathway: by sequence model
Step 2 of 4: 3-isopropylmalate dehydratase small subunit, gene leuD (all1416), UniProt Q8YX03, EC 4.2.1.33
  (2R,3S)-3-isopropylmalate = (2S)-2-isopropylmalate [RHEA:32287]
  Function: Catalyzes the isomerization between 2-isopropylmalate and 3-isopropylmalate, via the formation of 2-isopropylmaleate.
  Evidence for the pathway: by sequence model
Step 3 of 4: 3-isopropylmalate dehydrogenase, gene leuB (alr1313), UniProt Q8YXA2, EC 1.1.1.85
  (2R,3S)-3-isopropylmalate + NAD(+) = 4-methyl-2-oxopentanoate + CO2 + NADH [RHEA:32271]
  Cofactors: Mg(2+), Mn(2+)
  Location: Cytoplasm
  Evidence for the pathway: by sequence model
